Organism: Arabidopsis thaliana
EC: 2.3.1.91

Function:
Involved in plants secondary metabolism. Functions as acyltransferase to form the sinapate ester sinapoylcholine also known as sinapine. Able to convert in vitro benzoylglucose into benzoylcholine.

Reactions catalysed:
Sinapine + D-Glucose <= 1-O-Sinapoyl-beta-D-glucose + Choline

Enzyme or complex: Serine carboxypeptidase-like 19 (SCPL19, UniProt Q8VZU3)